Glycine biosynthesis in Streptococcus pyogenes serotype M12 (strain MGAS9429)

Class: Amino-acid biosynthesis

Sub-pathway: glycine from L-serine
Step 1 of 1: Serine hydroxymethyltransferase, gene glyA (MGAS9429_Spy0984), UniProt Q1JLP8, EC 2.1.2.1
  (6R)-5,10-methylene-5,6,7,8-tetrahydrofolate + glycine + H2O = (6S)-5,6,7,8-tetrahydrofolate + L-serine [RHEA:15481]
  Cofactors: pyridoxal 5'-phosphate
  Location: Cytoplasm
  Function: Catalyzes the reversible interconversion of serine and glycine with tetrahydrofolate (THF) serving as the one-carbon carrier. This reaction serves as the major source of one-carbon groups required for the biosynthesis of purines, thymidylate, methionine, and other important biomolecules. Also exhibits THF-independent aldolase activity toward beta-hydroxyamino acids, producing glycine and aldehydes, via a retro-aldol mechanism.
  Evidence for the pathway: by sequence model
